Regulon: ArgR regulon
Species: Aggregatibacter aphrophilus NJ8700
Database: RegPrecise 3
Biological process: Arginine biosynthesis
Effector: Arginine
Regulator family: ArgR
Regulator locus tag: NT05HA_1110
Regulog: ArgR - Pasteurellales
Regulator type: Transcription factor
Regulation mode: repressor (activator)
Size: 6 genes in 2 operons
Method: comparative genomics reconstruction; positions are relative to the first gene's start codon

Regulated operons:
- artP-artI-artQ-artM. Site: GTTGCATAATTATTCATA at -73 (score 5.2). Genes: artP (NT05HA_0201): Arginine ABC transporter, ATP-binding protein; artI (NT05HA_0202): Arginine ABC transporter, substrate-binding protein ArtI; artQ (NT05HA_0203): Arginine ABC transporter, permease protein 1; artM (NT05HA_0204): Arginine ABC transporter, permease protein 2.
- argR-yfcH. Site: AAAGCCTAAATAATAATT at -80 (score 4). Genes: argR (NT05HA_1110): Arginine metabolism transcriptional regulator ArgR; yfcH (NT05HA_1111): Conserved hypothetical protein.
